Therapeutic potential of taro phytochemicals: Anti-carcinogenic effects of taro bioactive compounds on the non-canonical NFKB pathway could be mediated by polyphenols
Anticancer and Immunomodulatory Benefits of Taro (Colocasia esculenta) Corms, an Underexploited Tuber Crop. Patrícia Ribeiro Pereira, et al. Int J Mol Sci. 2021 Jan;22(1):265. PMC7795958, F2

Therapeutic potential of taro phytochemicals: Anti-carcinogenic effects of taro bioactive compounds on the non-canonical NF-κB pathway could be mediated by polyphenols. Polyphenols can mediate the suppression of NF-κB transcriptional factor resulting in the inhibition of pro-inflammatory signaling cascade, apoptosis induction, cell proliferation control, and metastasis. inhibitory kappa B kinase (IKK); vascular endothelial growth factor (VEGF); B-cell lymphoma 2 (BCL-2); B-cell lymphoma X (BCL-X); c-myelocytomatosis (C-MYC).

Automatic matches of the figure's words to Homo sapiens gene names (unchecked): CHUK, IKBKG, IKBKB, VEGFD, VEGFB, PGF, VEGFA, VEGFC, NFKB1, NFKB2, REL, RELA, RELB, BCL2, MYC, TNF
